OR8B3 (olfactory receptor, family 8, subfamily B, member 3)
Signalling relations curated in SPIKE. Organism: Homo sapiens.

Member of: Olfactory receptors-F8 (family)